D-sorbitol biosynthesis: steps and enzymes across species

Class: Carbohydrate metabolism. Curated in 1 organisms.

Sub-pathway: D-sorbitol from D-fructose and D-glucose
Step 1 of 1:
- Glucose--fructose oxidoreductase (EC 1.1.99.28), 1 protein: D-fructose + D-glucose = D-glucono-1,5-lactone + D-sorbitol
